Caption: Summary of vascular influences in AD. This figure summarizes findings from several studies. Vascular risk factors (obesity, hypertension, insulin resistance, dyslipidemia, and type II diabetes mellitus) are associated with cerebral small vessel disease (CSVD) and the risk of cognitive impairment.50, 51, 52, 70 This may occur either directly53, 54 via predominantly frontal WMHs 55 that may lead to MTL atrophy and memory impairment55 or other cognitive deficits, or indirectly53, 55, 58 via predominantly posterior WMHs55, 56, 111, 112 or CAA,58 which may perturb the glymphatic system, resulting in Aβ accumulation.67, 70 Neuroinflammation67 may mediate the effect of Aβ accumulation on increases in WMH burden. Wider WMH burden can lead to reduced regional cerebral blood flow55, 113 and axonal damage, which results in further Aβ accumulation. This synergistic interaction between CSVD and Aβ creates a feedback loop that exacerbates Aβ accumulation even before the onset of clinical symptoms (CU)56 and is worse in APOE ε4 carriers.59 This may lead to a unidirectional pathway55 of tau deposition in the MTL, subsequent MTL atrophy, and AD‐typical memory deficits.55 Widespread CSVD develops in MCI and AD, including frontal WMH.56 The synergistic interaction between CSVD and Aβ appears to be the predominant pathway in AD, with the direct effect of CSVD, with frontal WMH playing a lesser role
Paper: Contributions of the Alzheimer's Disease Neuroimaging Initiative to advancing AD research: a targeted review of recent publications. Dallas P. Veitch, et al. Alzheimers Dement. 2026 Jun;22(6). PMC13275329, F3
Pathway figure: Vascular influences in AD
